Source: MiMeDB, the Microbial Metabolites Database

Reactions (main precursor => main product)
Uridine diphosphategalactose => Uridine 5'-diphosphate; enzyme: Lipopolysaccharide 1,6-galactosyltransferase; found in 1 microbe, among them Escherichia coli; source PathBank
Uridine diphosphate glucose => Uridine 5'-diphosphate; enzyme: Lipopolysaccharide 1,3-galactosyltransferase; found in 1 microbe, among them Escherichia coli; source PathBank
Uridine diphosphategalactose => Uridine 5'-diphosphate; enzyme: Beta-1,3-galactosyltransferase pvg3; found in 1 microbe, among them Schizosaccharomyces pombe; source RHEA

Reaction type: Transfer of a galactosyl group